LMBRD1 (Homo sapiens): relations recorded in Comparative Toxicogenomics Database
Gene-to-gene relations here were derived automatically, often by joining two papers through a shared chemical. They need not mean that one gene acts on the other.

LMBRD1 has its expression controlled by NOG [PMID 27188386].
LMBRD1 is affected by (-)-epigallocatechin 3-gallate [PMID 22079256]; 4,4'-sulfonyldiphenol [PMID 31601247]; Lactic Acid [PMID 30851411]; aflatoxin B1 [PMID 30157460]; all-trans-retinoic acid [PMID 23724009, 33167477]; aristolochic acid A [PMID 33212167]; atrazine [PMID 22378314]; benzo[a]pyrene [PMID 27901495, 30157460]; bisphenol A [PMID 31601247]; cisplatin [PMID 27392435]; cobalt dichloride [PMID 19376846]; cyclosporin A [PMID 20106945]; dicrotophos [PMID 28302478]; dorsomorphin [PMID 27188386]; doxorubicin [PMID 29803840]; lead(0) [PMID 28903495]; ozone [PMID 35430440]; paracetamol [PMID 29067470, 33387578]; perfluorooctane-1-sulfonic acid [PMID 32790152, 37528559]; perfluorooctanoic acid [PMID 32790152]; phenylmercury acetate [PMID 26272509, 27188386]; potassium chromate [PMID 22079256]; quercetin [PMID 21632981]; sodium arsenite [PMID 34032870]; sunitinib [PMID 31533062].
LMBRD1 is affected by valproic acid [PMID 19101580, 27188386, 29154799].